Organism: Mus musculus
Source: CORUM 5.0

Subunits:
1. Cdkn2a
2. Mdm2
3. Rpl11
4. Tp53

Complex: Cdkn2a-Mdm2-Rpl11-Tp53 complex